2 Acetyl-CoA = CoA + Acetoacetyl-CoA ( Pyruvate metabolism )
Source: INOH, through Pathway Commons. Organism: Homo sapiens.
Genes (2): ACAT1, ACAT2
Small molecules (3): acetoacetyl-CoA; acetyl-CoA; coenzyme A
These relations were computed from reaction records, so a cited paper may support only one of the underlying steps. Where INOH names a whole class, such as kinases, every member is listed, tested or not.

Relations between its molecules:
Each of acetoacetyl-CoA, coenzyme A, acetyl-CoA is consumed under control of ACAT1, ACAT2.
Each of acetoacetyl-CoA, coenzyme A is used to produce acetyl-CoA.
acetyl-CoA is used to produce acetoacetyl-CoA, coenzyme A.
Each of ACAT1, ACAT2 controls production of acetoacetyl-CoA, acetyl-CoA, coenzyme A.
acetoacetyl-CoA reacts with coenzyme A.